Reaction: N'-Hydroxymethylnorcotinine + Reduced-Flavoproteins + O2 = Oxidized-Flavoproteins + norcotinine + H2O
Not balanced or not checked.
Compounds:
- N'-Hydroxymethylnorcotinine (MNXM12319; chebi:173526), C10H12N2O2, charge 0, SMILES O=C1CC[C@@H](C2=CC=CN=C2)N1CO
- Reduced-Flavoproteins (MNXM728243; seedM:cpd28070), C12H11N4O2*, charge 0, SMILES [*]N1C2=CC(C)=C(C)C=C2NC2C(=O)NC(=O)N=C21
- O2 (MNXM735438; chebi:15379), O2, charge 0, SMILES O=O
- Oxidized-Flavoproteins (MNXM729102; seedM:cpd27744), C12H9N4O2*, charge 0, SMILES [*]N1C2=CC(C)=C(C)C=C2N=C2C(=O)NC(=O)N=C21
- norcotinine (MNXM741162; metacycM:CPD-2749), C9H10N2O, charge 0, SMILES O=C1CC[C@@H](C2=CN=CC=C2)N1
- H2O (WATER; mnx:WATER), H2O, charge 0, SMILES [H]O[H]

The same reaction in each source database:
- ModelSEED: O2 + N'-hydroxymethyl-norcotinine + Reduced-Flavoproteins = H2O + demethylcotinine + Oxidized-Flavoproteins

Names: RXN66-170.c; RXN66-170.r; unspecific monooxygenase
EC numbers: 1.14.14.1 (unspecific monooxygenase)
Source identifiers: ModelSEED rxn26836, ModelSEED rxn37822
MetaNetX MNXR177910
